Enzyme: ABL1 (ABL proto-oncogene 1, non-receptor tyrosine kinase)
Species: Homo sapiens
Database: iPTMnet

Substrates (phosphorylation sites) (76):
- ABI1 (abl interactor 1): Y213 (neXtProt); Y213 (SIGNOR); Y213 (UniProt); PMID 18328268, 21320496
- ABL1 (ABL proto-oncogene 1, non-receptor tyrosine kinase): S919 (HPRD); Y226 (HPRD); Y469 (HPRD); S938 (HPRD); Y226 (neXtProt); Y393 (neXtProt); Y393 (SIGNOR); Y226 (UniProt); Y393 (UniProt); Y70 (UniProt); PMID 17192257, 18691976, 12522270, 16497976, 12748290, 10964922, 11781820, 8441409, 16912036
- ABL2 (ABL proto-oncogene 2, non-receptor tyrosine kinase): Y261 (neXtProt); Y261 (SIGNOR); Y261 (UniProt); PMID 15735735
- AHSA1 (activator of HSP90 ATPase activity 1): Y223 (SIGNOR); PMID 26235616
- APBB1 (amyloid beta precursor protein binding family B member 1): Y547 (neXtProt); Y547 (SIGNOR); Y547 (UniProt); PMID 15031292
- APP (amyloid beta precursor protein): Y757 (neXtProt); PMID 11279131
- ATR (ATR checkpoint kinase): Y291 (neXtProt); Y310 (neXtProt); Y291 (SIGNOR); Y310 (SIGNOR); PMID 20798688
- BTK (Bruton tyrosine kinase): Y223 (HPRD); Y223 (neXtProt); Y223 (SIGNOR); PMID 11598012, 12445832, 12573241, 16497976, 8629002, 8630736
- CASP9 (caspase 9): Y153 (HPRD); Y153 (neXtProt); Y153 (SIGNOR); Y153 (UniProt); PMID 15657060
- CAT (catalase): Y231 (SIGNOR); Y386 (SIGNOR); PMID 12777400, 12950161
- CAV1 (caveolin 1): Y14 (neXtProt); Y14 (UniProt); PMID 12531427
- CBL (Cbl proto-oncogene): Y700 (neXtProt); Y700 (UniProt); PMID 15556646, 11997497
- CD19 (CD19 molecule): Y508 (HPRD); Y508 (neXtProt); PMID 11120811
- CDK5 (cyclin dependent kinase 5): Y15 (HPRD); Y15 (neXtProt); Y15 (UniProt); PMID 12372285, 16497976, 18691976, 19413330, 19901323, 20068231, 10896159, 15689152
- CDKN1B (cyclin dependent kinase inhibitor 1B): Y88 (HPRD); Y88 (SIGNOR); PMID 17254966
- CEBPB (CCAAT enhancer binding protein beta): Y78 (SIGNOR); PMID 19563810
- CRK (CRK proto-oncogene, adaptor protein): Y221 (HPRD); Y221 (neXtProt); Y221 (SIGNOR); Y221 (UniProt); PMID 11956190, 12198159, 17016520, 20068231, 8875975, 9480911, 9642287, 8194526, 21602891, 21779437, 17515907
- CTTN (cortactin): Y421 (neXtProt); Y470 (neXtProt); Y486 (neXtProt); PMID 17306540
- DDX5 (DEAD-box helicase 5): Y593 (neXtProt); Y593 (SIGNOR); PMID 11823473, 17018282
- DGCR8 (DGCR8 microprocessor complex subunit): Y267 (RLIMS-P); Y267 (SIGNOR); PMID 26126715
- DOK1 (docking protein 1): Y362 (neXtProt); PMID 15148308
- EGFR (epidermal growth factor receptor): Y1092 (neXtProt); Y1197 (neXtProt); Y1172 (SIGNOR); Y1197 (SIGNOR); PMID 16943190
- ERCC6 (ERCC excision repair 6, chromatin remodeling factor): Y932 (neXtProt); Y932 (SIGNOR); PMID 17626041
- ESR1 (estrogen receptor 1): Y219 (neXtProt); Y52 (neXtProt); Y219 (SIGNOR); Y52 (SIGNOR); PMID 20101225
- GMFG (glia maturation factor gamma): Y104 (SIGNOR); PMID 24818551
- GPX1 (glutathione peroxidase 1): Y98 (HPRD); Y98 (neXtProt); Y98 (SIGNOR); PMID 12893824
- HIPK2 (homeodomain interacting protein kinase 2): Y367 (SIGNOR); PMID 25944899
- JAK2 (Janus kinase 2): Y1007 (HPRD); Y1007 (neXtProt); PMID 11593427, 15143187, 9111318
- JUN (Jun proto-oncogene, AP-1 transcription factor subunit): Y170 (HPRD); Y170 (neXtProt); Y170 (SIGNOR); PMID 10637231
- LASP1 (LIM and SH3 protein 1): Y171 (neXtProt); Y171 (SIGNOR); PMID 15138294
- LGALS3 (galectin 3): Y107 (neXtProt); Y118 (neXtProt); Y79 (neXtProt); Y107 (SIGNOR); Y118 (SIGNOR); Y79 (SIGNOR); PMID 20600357
- MAP4K1 (mitogen-activated protein kinase kinase kinase kinase 1): Y232 (HPRD); Y232 (SIGNOR); PMID 11278340
- MAPT (microtubule associated protein tau): Y305 (HPRD); Y336 (HPRD); Y394 (HPRD); PMID 16014719
- MDM2 (MDM2 proto-oncogene): Y400 (HPRD); Y276 (SIGNOR); Y394 (SIGNOR); Y405 (SIGNOR); PMID 12110584, 21081495
- MUC1 (mucin 1, cell surface associated): Y1243 (SIGNOR); PMID 16888623
- MYLK (myosin light chain kinase): Y1449 (neXtProt); Y1575 (neXtProt); Y1635 (neXtProt); Y231 (neXtProt); Y464 (neXtProt); Y556 (neXtProt); Y611 (neXtProt); Y792 (neXtProt); Y846 (neXtProt); Y231 (SIGNOR); Y464 (SIGNOR); Y556 (SIGNOR); Y846 (SIGNOR); Y1449 (UniProt); Y1575 (UniProt); Y1635 (UniProt); Y231 (UniProt); Y464 (UniProt); Y556 (UniProt); Y611 (UniProt); Y792 (UniProt); Y846 (UniProt); PMID 20861316, 11113114
- MYOD1 (myogenic differentiation 1): Y30 (neXtProt); Y30 (SIGNOR); PMID 21212806, 12415271
- NCK1 (NCK adaptor protein 1): Y105 (SIGNOR); PMID 22327338
- NCOA3 (nuclear receptor coactivator 3): Y1357 (SIGNOR); PMID 18765637
- NEDD9 (neural precursor cell expressed, developmentally down-regulated 9): Y164 (UniProt); Y166 (UniProt); Y177 (UniProt); Y189 (UniProt); Y214 (UniProt); Y223 (UniProt); Y279 (UniProt); Y317 (UniProt); Y92 (UniProt); PMID 22810897
- PDGFRB (platelet derived growth factor receptor beta): Y686 (SIGNOR); Y934 (SIGNOR); Y970 (SIGNOR); PMID 19275932
- PDK1 (pyruvate dehydrogenase kinase 1): Y243 (neXtProt); Y243 (UniProt); PMID 22195962
- PIK3AP1 (phosphoinositide-3-kinase adaptor protein 1): Y513 (neXtProt); Y553 (neXtProt); Y570 (neXtProt); Y594 (neXtProt); Y694 (neXtProt); Y513 (UniProt); Y553 (UniProt); Y570 (UniProt); Y594 (UniProt); Y694 (UniProt); PMID 15893754
- PLK1 (polo like kinase 1): Y425 (SIGNOR); PMID 27899378
- PLSCR1 (phospholipid scramblase 1): Y69 (HPRD); Y74 (HPRD); Y69 (SIGNOR); Y74 (SIGNOR); PMID 11390389
- PRKCD (protein kinase C delta): Y313 (neXtProt); PMID 10713049, 17126298
- PRKD1 (protein kinase D1): Y432 (HPRD); Y463 (HPRD); Y463 (neXtProt); Y432 (SIGNOR); Y463 (SIGNOR); Y502 (SIGNOR); PMID 12637538
- PRKD2 (protein kinase D2): Y438 (UniProt); Y717 (UniProt); PMID 15604256, 19369195
- PRKN (parkin RBR E3 ubiquitin protein ligase): Y143 (neXtProt); Y143 (SIGNOR); PMID 21209200, 20823226
- PSMA7 (proteasome 20S subunit alpha 7): Y153 (neXtProt); Y106 (SIGNOR); Y153 (SIGNOR); Y153 (UniProt); PMID 16678104, 25620702
- PSTPIP1 (proline-serine-threonine phosphatase interacting protein 1): Y345 (HPRD); Y345 (SIGNOR); PMID 11163214
- PTPN6 (protein tyrosine phosphatase non-receptor type 6): Y536 (HPRD); Y564 (HPRD); Y536 (neXtProt); Y564 (neXtProt); Y536 (SIGNOR); Y564 (SIGNOR); PMID 16497976, 7512963, 10488096, 10574931, 12468540, 8114715, 8692915, 8696915
- RACK1 (receptor for activated C kinase 1): Y52 (neXtProt); Y52 (SIGNOR); Y52 (UniProt); PMID 19423701
- RAD51 (RAD51 recombinase): Y315 (HPRD); Y54 (HPRD); Y54 (neXtProt); Y315 (RLIMS-P); Y54 (RLIMS-P); Y315 (SIGNOR); Y54 (SIGNOR); Y54 (UniProt); PMID 10212258, 9461559, 19285032, 19427856
- RAD52 (RAD52 DNA repair protein): Y104 (HPRD); Y104 (neXtProt); Y104 (SIGNOR); Y104 (UniProt); PMID 12379650
- RAD9A (RAD9 checkpoint clamp component A): Y28 (HPRD); Y28 (neXtProt); Y28 (SIGNOR); PMID 11971963
- RAPGEF1 (Rap guanine nucleotide exchange factor 1): Y504 (SIGNOR); PMID 20581864
- RAPH1 (Ras association (RalGDS/AF-6) and pleckstrin homology domains 1): Y1226 (neXtProt); Y426 (neXtProt); Y456 (neXtProt); Y513 (neXtProt); Y1226 (UniProt); Y426 (UniProt); Y456 (UniProt); PMID 20417104
- RB1 (RB transcriptional corepressor 1): Y805 (SIGNOR); PMID 16158058
- RBM39 (RNA binding motif protein 39): Y95 (RLIMS-P); Y99 (RLIMS-P); Y95 (SIGNOR); Y99 (SIGNOR); PMID 27018250
- RIN1 (Ras and Rab interactor 1): Y36 (UniProt); PMID 15886098
- ROBO1 (roundabout guidance receptor 1): Y1073 (SIGNOR); PMID 10892742
- SORBS1 (sorbin and SH3 domain containing 1): Y1240 (neXtProt); Y536 (neXtProt); Y654 (neXtProt); PMID 19891780
- SORBS3 (sorbin and SH3 domain containing 3): Y78 (neXtProt); PMID 16831423
- SPTLC1 (serine palmitoyltransferase long chain base subunit 1): Y164 (SIGNOR); PMID 23629659
- SRCIN1 (SRC kinase signaling inhibitor 1): Y264 (SIGNOR); Y396 (SIGNOR); PMID 23383002
- STK3 (serine/threonine kinase 3): Y81 (SIGNOR); PMID 22590567
- TOP1 (DNA topoisomerase I): Y268 (SIGNOR); PMID 15448168
- TP63 (tumor protein p63): Y149 (SIGNOR); Y171 (SIGNOR); Y290 (SIGNOR); PMID 19783996
- TP73 (tumor protein p73): Y99 (HPRD); Y99 (neXtProt); Y99 (SIGNOR); Y99 (UniProt); PMID 10391251
- UBE3A (ubiquitin protein ligase E3A): Y659 (SIGNOR); Y659 (UniProt); PMID 23581475
- WASF2 (WASP family member 2): Y150 (neXtProt); PMID 15657136
- WASF3 (WASP family member 3): Y151 (neXtProt); Y248 (neXtProt); Y337 (neXtProt); Y486 (neXtProt); Y151 (SIGNOR); Y248 (SIGNOR); Y337 (SIGNOR); Y486 (SIGNOR); Y151 (UniProt); Y248 (UniProt); Y337 (UniProt); Y486 (UniProt); PMID 17623672
- WASL (WASP like actin nucleation promoting factor): Y175 (HPRD); Y256 (HPRD); Y175 (neXtProt); Y256 (neXtProt); PMID 16199863, 17389395, 18452278, 18707149, 19415658, 19664994, 19901323, 20068231
- YAP1 (Yes1 associated transcriptional regulator): Y407 (neXtProt); Y407 (SIGNOR); Y407 (UniProt); PMID 18280240
- ZAP70 (zeta chain of T cell receptor associated protein kinase 70): Y319 (neXtProt); PMID 15268851
